CPT1B protein (gene CPT1B, UniProt A2RRE8, HMDBP11392, locus 22q13.33)

Organism: Homo sapiens
General function: Involved in acyltransferase activity
Domains: Carn_acyltransf (PF00755)

Associated metabolites:
Tridecanoic acid; Myristic acid; Palmitic acid; Heptadecanoyl CoA; Stearic acid; Arachidonic acid; Arachidic acid; Heptadecanoic acid; Pentadecanoic acid

Gene Ontology:
Function: transferase activity, transferring acyl groups other than amino-acyl groups; catalytic activity; transferase activity; transferase activity, transferring acyl groups; acyltransferase activity

References:
PMID 15489334